S-formylbacillithiol (cpd33221) in ModelSEED biochemistry

formula C14H20N2O11S, charge -2, mass 425.387; SMILES N[C@@H](CSC=O)C(=O)N[C@H]1[C@@H](O[C@@H](CC(=O)[O-])C(=O)[O-])O[C@H](CO)[C@@H](O)[C@@H]1O; InChIKey SOOGTEYDSDIDIU-PDOSMWEUSA-L

MetaCyc CPD-20112

Formed in:
- NAD + S-(hydroxymethyl)bacillithiol <=> NADH + 2 H+ + S-formylbacillithiol (rxn44708, EC 1.1.1.306)
Consumed in:
- H2O + S-formylbacillithiol => Formate + BSH (rxn46864)